Caption: Model of damage-based tissue communication. Schematic representation of the tissue communication network that is activated following disruptions to muscle homeostasis. Muscle health depends on muscle integrity and the strong attachment of muscle (red) to tendon (green, asterisk) via ECM interactions. Muscle hypercontraction (Damage 1) and weakened MASs that progress to detachment (Damage 2) generate stress responses that activate local and systemic immune responses. Muscle damage prompts a series of cellular immune responses including hemocyte recruitment and melanization. Locally, JAK-STAT signaling is activated in muscle tissue through the binding of Upd ligands to the Domeless (Dome) receptor to induce expression of immune-responsive genes. Toll signaling is activated in conjunction with the JAK-STAT pathway in a reciprocal network. Upon Toll signal transduction, Dl moves into the nuclei of fat body cells to activate Toll-responsive genes such as the AMP, drosomycin. Other forms of cellular stress in muscle tissue or possibly in coordinating tissues such as epithelium (Damage 3) may coincide with destabilization of muscle attachment and contribute to further loss of muscle maintenance.
Paper: A tissue communication network coordinating innate immune response during muscle stress. Nicole Green, et al. J Cell Sci. 2018 Dec 15;131(24):jcs217943. PMC6307882, F7
Pathway figure: Model of damage-based tissue communication
